# steroid sulfotransferase
EC 2.8.2.15
Class: Transferases > Transferring sulfur-containing groups > Sulfotransferases
Systematic name: 3'-phosphoadenylyl-sulfate:phenolic-steroid sulfonotransferase
Also called: steroid alcohol sulfotransferase; 3'-phosphoadenylyl-sulfate:phenolic-steroid sulfotransferase

Reaction:
  3'-phosphoadenylyl sulfate + a phenolic steroid = adenosine 3',5'-bisphosphate + steroid O-sulfate

Reactions in KEGG:
  3'-Phosphoadenylyl sulfate + Estradiol-17beta <=> Adenosine 3',5'-bisphosphate + Estradiol-17beta 3-sulfate (R00535)
  3'-Phosphoadenylyl sulfate + 2-Methoxyestrone <=> Adenosine 3',5'-bisphosphate + 2-Methoxyestrone 3-sulfate (R00536)
  3'-Phosphoadenylyl sulfate + 2-Methoxy-17beta-estradiol <=> Adenosine 3',5'-bisphosphate + 2-Methoxyestradiol-17beta 3-sulfate (R00537)
  3'-Phosphoadenylyl sulfate + Estrone <=> Adenosine 3',5'-bisphosphate + Estrone 3-sulfate (R02350)
  3'-Phosphoadenylyl sulfate + Phenolic steroid <=> Adenosine 3',5'-bisphosphate + Steroid O-sulfate (R03946)

Substrates:
  3'-phosphoadenylyl sulfate; phenolic steroid

Products:
  adenosine 3',5'-bisphosphate; steroid O-sulfate

Pathways:
  Steroid hormone biosynthesis (map00140)

Comment:
  Broad specificity resembling EC 2.8.2.2 alcohol sulfotransferase, but also acts on estrone.

History:
  EC 2.8.2.15 created 1984

References:
  Adams JB and McDonald D. Enzymic synthesis of steroid sulphates. XIII. Isolation and properties of dehydroepiandrosterone sulphotransferase from human foetal adrenals. Biochim Biophys Acta 615:275-8 (1980) PMID:6932974
